MNXR135509: reaction in the MetaNetX namespace

Reaction: NADH (MNXM10) + 3,5,7,9,11,13,15-Heptaoxo-heptadecanoyl-[acp] (MNXM23275) = 3,5,7,11,13,15-Heptaoxo-9-hydroxy-heptadecanoyl-[acp] (MNXM23897) + NAD(+) (MNXM8)
Not balanced or not checked.
Compounds:
- NADH (MNXM10; chebi:57945), C21H27N7O14P2, charge -2, SMILES NC(=O)C1=CN([C@@H]2O[C@H](COP(=O)([O-])OP(=O)([O-])OC[C@H]3O[C@@H](N4C=NC5=C4N=CN=C5N)[C@H](O)[C@@H]3O)[C@@H](O)[C@H]2O)C=CC1
- 3,5,7,9,11,13,15-Heptaoxo-heptadecanoyl-[acp] (MNXM23275; chebi:31100), C17H19O8S*, charge 0, SMILES [*]SC(=O)CC(=O)CC(=O)CC(=O)CC(=O)CC(=O)CC(=O)CC(=O)CC
- 3,5,7,11,13,15-Heptaoxo-9-hydroxy-heptadecanoyl-[acp] (MNXM23897; chebi:31091), C17H21O8S*, charge 0, SMILES [*]SC(=O)CC(=O)CC(=O)CC(=O)CC(O)CC(=O)CC(=O)CC(=O)CC
- NAD(+) (MNXM8; chebi:57540), C21H26N7O14P2, charge -1, SMILES NC(=O)C1=CC=C[N+]([C@@H]2O[C@H](COP(=O)([O-])OP(=O)([O-])OC[C@H]3O[C@@H](N4C=NC5=C4N=CN=C5N)[C@H](O)[C@@H]3O)[C@@H](O)[C@H]2O)=C1

The same reaction in each source database:
- ModelSEED rxn07129: NADH + H+ + 3,5,7,9,11,13,15-Heptaoxo-heptadecanoyl-[acp] = NAD + 3,5,7,11,13,15-Heptaoxo-9-hydroxy-heptadecanoyl-[acp]
